# CTLA4 (cytotoxic T-lymphocyte associated protein 4)

Organism: Homo sapiens
Source: PhosphoSitePlus regulatory sites

Modified sites with a known effect (4):
- Y201 phosphorylation: SPLTTGVyVKMPPTE | function: molecular association, regulation; intracellular localization | protein binding: SHP-1 (induced) | PMID 10604992; 11970985
- K203 ubiquitylation: LTTGVYVkMPPTEPE | function: protein degradation; enzymatic activity, induced | note: Catalytic activity and endosomal localization of USP8 are necessary for CTLA-4 deubiquitylation of K63,K27, and K29 linked attached chains for degradation, and rapid turnover of CTLA-4 | PMID 38260548
- K213 ubiquitylation: PTEPECEkQFQPYFI | function: protein degradation; enzymatic activity, induced | note: Catalytic activity and endosomal localization of USP8 are necessary for CTLA-4 deubiquitylation of K63,K27, and K29 linked attached chains for degradation, and rapid turnover of CTLA-4 | PMID 38260548
- Y218 phosphorylation: CEKQFQPyFIPIN__ | function: molecular association, regulation; intracellular localization | protein binding: SHP-1 (induced) | PMID 10604992; 11970985

Protein type: Immunoglobulin superfamily; Membrane protein, integral
UniProt: P16410
